# L-saccharopine oxidase
KEGG ortholog K17833
Symbol: FAP2
EC: 1.5.3.18

Functional classification:
KEGG Orthology (KO) > Not Included in Pathway or Brite > Unclassified: metabolism > Enzymes with EC numbers
Enzymes > 1. Oxidoreductases > 1.5  Acting on the CH-NH group of donors > 1.5.3  With oxygen as acceptor > 1.5.3.18  L-saccharopine oxidase

Genes in model organisms:
Schizosaccharomyces pombe (fission yeast): fap2

References:
Wickwire BM et al. Pipecolic acid biosynthesis in Rhizoctonia leguminicola. II. Saccharopine oxidase: a unique flavin enzyme involved in pipecolic acid biosynthesis. J Biol Chem 265:14748-53 (1990) PMID:2394693
Yoshida N et al. Characterization of two fructosyl-amino acid oxidase homologs of Schizosaccharomyces pombe. J Biosci Bioeng 97:278-80 (2004) doi:10.1016/S1389-1723(04)70204-2
